Reaction: UDPglucuronate + Curcumin <-> UDP + Curcumin beta-D-glucuronide (SABIO-RK)

Homo sapiens: glucuronosyltransferase (EC 2.4.1.17), UGT1A1 (P22309). Source: Differential and special properties of the major human UGT1-encoded gastrointestinal UDP-glucuronosyltransferases enhance potential to control chemical uptake (PMID 14557274).
  - Curcumin + UDPglucuronate => UDP + Curcumin beta-D-glucuronide; tissue intestinal mucosa; rate law Michaelis-Menten; recombinant; pH 6.4, 37 °C; concentration(Curcumin) 0 to 0.0002 M, concentration(UDPglucuronate) 0.00141 M, Km(Curcumin) 0.0001 M, Vmax 5e-10 mol s^-1 g^-1
Homo sapiens: glucuronosyltransferase (EC 2.4.1.17), UGT1A7 (Q9HAW7). Source: Differential and special properties of the major human UGT1-encoded gastrointestinal UDP-glucuronosyltransferases enhance potential to control chemical uptake (PMID 14557274).
  - Curcumin + UDPglucuronate => UDP + Curcumin beta-D-glucuronide; tissue intestinal mucosa; rate law Michaelis-Menten; recombinant; pH 7.6, 37 °C; Km(Curcumin) 0.0001 M, concentration(UDPglucuronate) 0.00141 M, concentration(Curcumin) 0 to 0.0002 M, Vmax 5.833e-10 mol s^-1 g^-1
Homo sapiens: glucuronosyltransferase (EC 2.4.1.17), UGT1A10 (Q9HAW8). Source: Differential and special properties of the major human UGT1-encoded gastrointestinal UDP-glucuronosyltransferases enhance potential to control chemical uptake (PMID 14557274).
  - Curcumin + UDPglucuronate => UDP + Curcumin beta-D-glucuronide; tissue intestinal mucosa; rate law Michaelis-Menten; recombinant; pH 6.4, 37 °C; concentration(Curcumin) 0 to 0.0002 M, Vmax 1.944e-09 mol s^-1 g^-1, Km(Curcumin) 0.0001 M, concentration(UDPglucuronate) 0.00141 M
Homo sapiens: glucuronosyltransferase (EC 2.4.1.17), UGT1A8 (Q9HAW9). Source: Differential and special properties of the major human UGT1-encoded gastrointestinal UDP-glucuronosyltransferases enhance potential to control chemical uptake (PMID 14557274).
  - Curcumin + UDPglucuronate => Curcumin beta-D-glucuronide + UDP; tissue intestinal mucosa; rate law Michaelis-Menten; recombinant; pH 7, 37 °C; Km(Curcumin) 0.0001 M, concentration(UDPglucuronate) 0.00141 M, Vmax 2.222e-10 mol s^-1 g^-1, concentration(Curcumin) 0 to 0.0002 M